Automatic matches of the figure's words to Homo sapiens gene names (unchecked): MSD, SMAD2, APC, ACF, BAD, CASP9, CASP3, MSH6, BAX, POLK, EGF, MTOR, ERG, BAS, AR, JUN

Caption: The colorectal cancer pathway enriched in KEGG. Objects with pentagrams are acting locus by mapped genes
Paper: Identification of microRNA‐181 as a promising biomarker for predicting the poor survival in colorectal cancer. Qiliang Peng, et al. Cancer Med. 2019 Oct;8(13):5995-6009. PMC6792490, F7
Pathway figure: Colorectal cancer pathway enriched in KEGG
